Reaction: Arg-Pro-Arg-Ala-Ala-Ser-Phe + ATP = Arg-Pro-Arg-Ala-Ala-Ser-phosphate-Phe + ADP
Not balanced or not checked.

The same reaction in each source database:
- SABIO-RK: ATP + Arg-Pro-Arg-Ala-Ala-Ser-Phe = ADP + Arg-Pro-Arg-Ala-Ala-Ser-phosphate-Phe

Names: non-specific serine/threonine protein kinase
EC numbers: 2.7.11.1 (non-specific serine/threonine protein kinase)
Source identifiers: SABIO-RK 13747
MetaNetX MNXR132298
